Pathway: chorismate biosynthesis
Organism: Stenotrophomonas maltophilia (strain K279a)

Class: Metabolic intermediate biosynthesis

Sub-pathway: chorismate from D-erythrose 4-phosphate and phosphoenolpyruvate
Step 3 of 7: 3-dehydroquinate dehydratase, gene aroQ (Smlt4239), UniProt B2FJN5, EC 4.2.1.10
  3-dehydroquinate = 3-dehydroshikimate + H2O [RHEA:21096]
  Evidence for the pathway: by sequence model
Step 4 of 7: Shikimate dehydrogenase (NADP(+)), gene aroE (Smlt4495), UniProt B2FMH7, EC 1.1.1.25
  shikimate + NADP(+) = 3-dehydroshikimate + NADPH + H(+) [RHEA:17737]
  Evidence for the pathway: by sequence model
Step 5 of 7: Shikimate kinase, gene aroK (Smlt3619), UniProt B2FQI7, EC 2.7.1.71
  shikimate + ATP = 3-phosphoshikimate + ADP + H(+) [RHEA:13121]
  Cofactors: Mg(2+)
  Location: Cytoplasm
  Evidence for the pathway: by sequence model
Step 7 of 7: Chorismate synthase, gene aroC (Smlt3429), UniProt B2FP01, EC 4.2.3.5
  5-O-(1-carboxyvinyl)-3-phosphoshikimate = chorismate + phosphate [RHEA:21020]
  Cofactors: FMNH2
  Evidence for the pathway: by sequence model
